CCNT1: pathway-derived functional interactions
Reactome functional interaction network. Organism: Homo sapiens.

CCNT1 acts on [catalysis, same complex, shared input] AFF4, CTDP1, EAF1, EAF2, ELL, ELL2, ELL3, GTF2F1, GTF2F2, ICE1, ICE2, INTS1, INTS10, INTS11, INTS12, INTS13, INTS14, INTS2, INTS3, INTS4, INTS5, INTS6, INTS7, INTS8, INTS9, MLLT1, MLLT3, NABP1, NABP2, NCBP1, NCBP2, NELFA, NELFB, NELFCD, NELFE, POLR2A, POLR2B, POLR2C, POLR2D, POLR2E, POLR2F, POLR2G, POLR2H, POLR2I, POLR2J, POLR2K, POLR2L, ZC3H8.
CCNT1 acts on [catalysis] SMAD2, SMAD3, SMAD4.
CCNT1 acts on and is acted on by [activation, catalysis, same complex, shared input] SUPT4H1, SUPT5H.
CCNT1 is acted on by [activation] PCF11, SSU72.
CCNT1 is acted on by [expression control] BRCA1, EGR1, MAX, USF1, USF2.
CCNT1 is functionally linked, without direction, to [same complex, shared input] CCNH, CCNK, CDC73, CDK12, CDK7, CDK9, CTR9, ELOA, ELOA2, ELOB, ELOC, ERCC2, ERCC3, GTF2A1, GTF2A2, GTF2B, GTF2E1, GTF2E2, GTF2H1, GTF2H2, GTF2H3, GTF2H4, GTF2H5, IWS1, LEO1, MNAT1, PAF1, PHAX, POU2F1, POU2F2, RPAP2, RPRD1A, RPRD1B, RPRD2, RTF1, SKIC8, SNAPC1, SNAPC2, SNAPC3, SNAPC4, SNAPC5, SP1, SRRT, SSRP1, SUPT16H, SUPT6H, TAF11, TAF13, TAF5, TAF6, TAF8, TAF9, TBP, TCEA1, ZNF143.
CCNT1 is functionally linked, without direction, to [same complex] ESR1.